Biotransformation rule bt0375: 1-unsubstituted Furan derivative -> 1-Hydroxyfuran derivative (EAWAG-BBD)

Aerobic Likelihood: Neutral
EAWAG-BBD Reaction(s):
- 2-Furoyl-CoA (CC(C)(COP(O)(=O)OP(O)(=O)OC[C@H]1O[C@H]([C@H](O)[C@@H]1OP(O)(O)=O)n1cnc2c(N)ncnc12)[C@@H](O)C(=O)NCCC(=O)NCCSC(=O)c1ccco1) + ACCox + H2O => 5-Hydroxy-2-furoyl-CoA (CC(C)(COP(O)(=O)OP(O)(=O)OC[C@H]1O[C@H]([C@H](O)[C@@H]1OP(O)(O)=O)n1cnc2c(N)ncnc12)[C@@H](O)C(=O)NCCC(=O)NCCSC(=O)c1ccc(O)o1) + ACCred; catalysed by 2-furoyl-CoA dehydrogenase (EC 1.3.99.8); reference: Koenig K, Andreesen JR. Appl Environ Microbiol (1989) 55(7): 1829-34.
Similarities:
bt0011: monosubstituted Benzenoid --> Add o-OH
bt0012: monosubstituted Benzenoid --> Add m-OH
bt0013: monosubstituted Benzenoid --> Add p-OH
Enzymes whose known reactions match this rule in silico (enviLink): 2-furoyl-CoA dehydrogenase (EC 1.3.99.8).